4-amino-4-deoxy-beta-L-arabinose-lipid A biosynthesis in Salmonella heidelberg (strain SL476)

Class: Lipopolysaccharide metabolism

Member: Undecaprenyl phosphate-alpha-4-amino-4-deoxy-L-arabinose arabinosyl transferase, gene arnT (SeHA_C2541), UniProt B4TBG8, EC 2.4.2.43
  4-amino-4-deoxy-alpha-L-arabinopyranosyl di-trans,octa-cis-undecaprenyl phosphate + lipid IVA = lipid IIA + di-trans,octa-cis-undecaprenyl phosphate.
  Location: Cell inner membrane; Multi-pass membrane protein
  Function: Catalyzes the transfer of the L-Ara4N moiety of the glycolipid undecaprenyl phosphate-alpha-L-Ara4N to lipid A. The modified arabinose is attached to lipid A and is required for resistance to polymyxin and cationic antimicrobial peptides.
  Evidence for the pathway: by sequence model
